# (S)-Dihydrodaidzein + NADPH + H+ <=> (3S,4R)-Tetrahydrodaidzein + NADP+
KEGG reaction R13056

Equation
(S)-Dihydrodaidzein + NADPH + H+ <=> (3S,4R)-Tetrahydrodaidzein + NADP+

Compounds
NADPH (C00005, C21H30N7O17P3)
NADP+ (C00006, C21H29N7O17P3)
H+ (C00080, H)
(S)-Dihydrodaidzein (C22557, C15H12O4)
(3S,4R)-Tetrahydrodaidzein (C22558, C15H14O4)

Substrate-product pairs
(S)-Dihydrodaidzein / (3S,4R)-Tetrahydrodaidzein (RC00235)

Pathways
Degradation of flavonoids (map00946)
Metabolic pathways (map01100)

Modules
Equol biosynthesis, daidzein => equol (M00966)

Enzymes
(EC 1.1.1.-)

Orthologs
dihydrodaidzein reductase (dhdr, K26070)

Comment
dihydrodaidzein reductase

References
Kawada Y et al. The production of S-equol from daidzein is associated with a cluster of three genes in Eggerthella sp. YY7918. Biosci Microbiota Food Health 35:113-21 (2016) PMID:27508112
